Organism: Bos taurus
Type: enzyme
General function: Involved in interleukin-8 receptor activity
Specific function: Receptor for interleukin-8 which is a powerful neutrophil chemotactic factor. Binding of IL-8 to the receptor causes activation of neutrophils. This response is mediated via a G-protein that activates a phosphatidylinositol-calcium second messenger system. Binds to IL-8 with high affinity. Also binds with high affinity to CXCL3, GRO/MGSA and NAP-2 (By similarity).

## Associated metabolites
Calcium

Protein: High affinity interleukin-8 receptor B (gene IL8RB, UniProt Q28003, BMDBP02701)